# retina and anterior neural fold homeobox-like protein
KEGG ortholog K09333
Symbol: RAXL

## Diseases
* Cone-rod dystrophy and cone dystrophy (H00481)
* Retinitis pigmentosa (H00527)
* Age-related macular degeneration (H00821)

## Functional classification
* KEGG Orthology (KO) > Brite Hierarchies > Protein families: genetic information processing > Transcription factors
* Transcription factors > Eukaryotic type > Helix-turn-helix > Homeo domain Paired-related

## Genes in model organisms
* Homo sapiens (human): RAX2

## References
* Wang QL et al. QRX, a novel homeobox gene, modulates photoreceptor gene expression. Hum Mol Genet 13:1025-40 (2004) doi:10.1093/hmg/ddh117
